This figure illustrates the (a) activated and (b) deactivated states within the canonical Wnt signaling pathway
Interplay of epilepsy and long-term potentiation: implications for memory. Luis A. Marin-Castañeda, et al. Front Neurosci. 2024;18(NA). PMC11760605, F3

This figure illustrates the (a) activated and (b) deactivated states within the canonical Wnt signaling pathway. The Wnt protein engages with the extracellular N-terminal region of the Fz receptor family, which consists of a 7-transmembrane domain receptor. Mediation of the Wnt signaling pathway necessitates the involvement of the LRP. In the absence of Wnt coupling to Fz, β-catenin undergoes phosphorylation, marking it for ubiquitin-mediated degradation. This phosphorylation event is specifically mediated by GSK3 within a complex that includes Axin, APC, and CK1α. The binding of Wnt to the receptor results in the downregulation of the Axin, APC, GSK3, and CK1α complex. This inhibition of β-catenin phosphorylation allows its translocation into the cellular nucleus, where it associates with TCF/LEF factors, thereby augmenting the transcriptional activity of various genes. Fz, Frizzled; LRP, low-density lipoprotein receptor-related protein; GSK3, glycogen synthase kinase 3; APC, adenomatous polyposis coli; CK1α, Casein Kinase 1 alpha; TCF/LEF, T-cell factor/lymphoid enhancer factor

Possible Homo sapiens genes, matched automatically to the figure's text: WNT1, WNT2, WNT2B, WNT3, WNT3A, WNT4, WNT6, WNT7A, WNT7B, WNT8A, WNT8B, WNT9A, WNT9B, WNT10A, WNT10B, WNT11, WNT16, WNT5A, WNT5B, RPSA, LRP1, PTPRA, MVP, CTNNB1, FZD1, FZD10, FZD2, FZD3, FZD4, FZD5, FZD6, FZD7, FZD8, FZD9, GSK3A, GSK3B, AXIN1, AXIN2, CSNK1A1, APC, PROC, HNF4A
